MNXR162536: 3 hydroxyacyl Coa dehydratase 3R 3 hydroxydecanoyl CoA

Reaction: (2E)-decenoyl-CoA (MNXM1104631) + H2O (WATER) = (R)-Hydroxydecanoyl-CoA (MNXM4928)
Not balanced or not checked.
Compounds:
- (2E)-decenoyl-CoA (MNXM1104631; chebi:61406), C31H48N7O17P3S, charge -4, SMILES CCCCCCC/C=C/C(=O)SCCNC(=O)CCNC(=O)[C@H](O)C(C)(C)COP(=O)([O-])OP(=O)([O-])OC[C@H]1O[C@@H](N2C=NC3=C2N=CN=C3N)[C@H](O)[C@@H]1OP(=O)([O-])[O-]
- H2O (WATER; mnx:WATER), H2O, charge 0, SMILES [H]O[H]
- (R)-Hydroxydecanoyl-CoA (MNXM4928; biggM:R_3hdcoa)

The same reaction in each source database:
- BiGG RECOAH4 (3 hydroxyacyl Coa dehydratase 3R 3 hydroxydecanoyl CoA): Trans-Dec-2-enoyl-CoA + H2O H2O = (R)-Hydroxydecanoyl-CoA
